Relations of Homo sapiens BORA in PhosphoSitePlus, through Pathway Commons

BORA has its phosphorylation controlled by ATR [PMID 18378770, 18521620, 23592782, 25742493, 34759346]; CDK1 [PMID 16890155, 17001009, 18521620, 19413330, 21712546, 22617229 and 12 more]; CDK9 [PMID 19664994, 21983960, 22617229, 23186163, 23312004, 23749302 and 5 more]; GSK3B [PMID 23442801, 23970419]; PLK1 [PMID 18378770, 18521620, 23592782, 25742493, 34759346].
BORA has its state changed by PLK1 [PMID 18378770, 18521620, 23592782, 25742493, 34759346].